PTP4A1 (Homo sapiens): relations recorded in HumanCyc
Pathway Commons derived these pairs by rule from the database's reactions. Any PMIDs belong to those reactions, and may not test the pair.

PTP4A1 catalyses a step that precedes the step catalysed by SELENOO [PMID 30270044]; TPST1 [PMID 9501187]; TPST2.